IPA TGFB signaling canonical pathway analysis overlaying the WT specific gene list: genes significantly differentially expressed (adjusted p < 0.05) with a |FC|> 2.0 uniquely in WT, E16.5 versus E14.5
Transcriptional analysis of cleft palate in TGFβ3 mutant mice. J. Liu, et al. Sci Rep. 2020;10:14940. PMC7483747, Figure 3

(A) IPA TGF-β signaling canonical pathway analysis overlaying the WT specific gene list: genes significantly differentially expressed (adjusted p < 0.05) with a |FC|> 2.0 uniquely in WT, E16.5 versus E14.5. Pink implies upregulation and green implies downregulation. Genes that are also involved in major non-Smad pathways (ERK/MAPK, p38MAPK and PI3-AKT) in palatogenesis are indicated with links to the corresponding pathways. (B) IPA TGF-β signaling canonical pathway analysis for the HM specific gene list: genes significantly differentially expressed (adjusted p < 0.05) with a |FC|> 2.0 uniquely in HM, E16.5 versus E14.5. Green implies downregulation. Genes that are also involved in major non-Smad pathways (ERK/MAPK, p38MAPK and PI3-AKT) in palatogenesis are indicated with links to the corresponding pathways.

Automatic matches of the figure's words to Homo sapiens gene names (unchecked): PAH, CP, GRB2, TRA, NODAL, RET, BRAF, GSC, TLX2
